EC 1.1.1.353: versiconal hemiacetal acetate reductase (BRENDA)
Reaction: versicolorone + NADP+ = 1'-hydroxyversicolorone + NADPH + H+
Class: Oxidoreductases > Acting on the CH-OH group of donors > With NAD+ or NADP+ as acceptor
Synonyms: VHA reductase, VHA reductase I, VHA reductase II, vrdA
BRENDA pathways: aflatoxin biosynthesis
MetaCyc pathways: versicolorin B biosynthesis

Protein in Aspergillus parasiticus: studied in [Matsushima 1994, Yabe 2003]; vrdA (B9WYE6) [Shima 2009]
Natural substrates and products in Aspergillus parasiticus: versiconal hemiacetal acetate + NADPH + H+ <=> versiconol acetate + NADP+ (both (2'S)- and (2'R)-versiconol acetate enantiomers are formed from racemic versiconal hemiacetal acetate and more of the (2'R)- isomer (72-88%) than the (2'S)-isomer (12-28%) is produced) [Matsushima 1994]; versiconal + NADPH + H+ <=> versiconol + NADP+ [Yabe 2003]; versiconal hemiacetal acetate + NADPH + H+ <=> versiconol acetate + NADP+ [Yabe 2003]
Substrates and products in Aspergillus parasiticus: 1'-hydroxyversicolorone + NADPH + H+ <=> versicolorone + NADP+ [Yabe 2003, Shima 2009]; versiconal + NADPH + H+ <=> versiconol + NADP+ [Shima 2009]; versiconal hemiacetal acetate + NADPH + H+ <=> versiconol acetate + NADP+ [Shima 2009]
Cofactors in Aspergillus parasiticus: NADPH [Matsushima 1994, Yabe 2003, Shima 2009]
KM in Aspergillus parasiticus: 0.0254 mM for versiconal hemiacetal acetate (isoform VHA reductase II, in 60 mM potassium phosphate buffer (pH 7.5), at 37°C) [Matsushima 1994]; 0.0354 mM for versiconal hemiacetal acetate (isoform VHA reductase I, in 60 mM potassium phosphate buffer (pH 7.5), at 37°C) [Matsushima 1994]
Specific activity in Aspergillus parasiticus: 0.00362 µmol/min/mg (crude extract, in 60 mM potassium phosphate buffer (pH 7.5), at 37°C) [Matsushima 1994]; 0.027 µmol/min/mg (isoform VHA reductase II, after 7.5fold purification, in 60 mM potassium phosphate buffer (pH 7.5), at 37°C) [Matsushima 1994]; 0.052 µmol/min/mg (isoform VHA reductase I, after 14.4fold purification, in 60 mM potassium phosphate buffer (pH 7.5), at 37°C) [Matsushima 1994]
Function in Aspergillus parasiticus: metabolism (the enzyme is specifically involved in aflatoxin biosynthesis) [Yabe 2003]; metabolism (the vrdA is not an aflatoxin biosynthesis gene, although it actually participates in aflatoxin biosynthesis in cells because of its group substrate specificity to intermediates in aflatoxin biosynthesis) [Shima 2009]
Localisation in Aspergillus parasiticus: cytosol [Matsushima 1994]
Source tissue in Aspergillus parasiticus: mycelium [Matsushima 1994, Shima 2009]
Subunits in Aspergillus parasiticus: homodecamer (10 * 39000, isoform VHA reductase I, SDS-PAGE) [Matsushima 1994]; homodecamer (10 * 40000, isoform VHA reductase II, SDS-PAGE) [Matsushima 1994]; x * 38566, calculated from amino acid sequence [Shima 2009]
Molecular weight in Aspergillus parasiticus: 39000 Da (10 * 39000, isoform VHA reductase I, SDS-PAGE) [Matsushima 1994]; 40000 Da (10 * 40000, isoform VHA reductase II, SDS-PAGE) [Matsushima 1994]; 390000 Da (gel filtration) [Matsushima 1994]; 38566 Da (x * 38566, calculated from amino acid sequence) [Shima 2009]
pH optimum in Aspergillus parasiticus: 8 (isoform VHA reductase I) [Matsushima 1994]; 9 (isoform VHA reductase II) [Matsushima 1994]
pH range in Aspergillus parasiticus: 7.5-9 (no activity is detected below pH 4.0) [Matsushima 1994]
pI in Aspergillus parasiticus: 6 (isoform VHA reductase II, isoelectric focusing) [Matsushima 1994]; 6.6 (isoform VHA reductase I, isoelectric focusing) [Matsushima 1994]
Purification in Aspergillus parasiticus: ammonium sulfate fractionation, phenyl Sepharose column chromatography, DEAE-Sepharose column chromatography, Sephacryl S-300 gel filtration, hydroxylapatite column chromatography, and Matrex gel Green A chromatography [Matsushima 1994]
Names used in Aspergillus parasiticus: VHA reductase I [Matsushima 1994]; VHA reductase II [Matsushima 1994, Yabe 2003, Shima 2009]; vrdA [Shima 2009]

Protein in Aspergillus parasiticus NIAH-26: studied in [Yabe 2003]
Natural substrates and products in Aspergillus parasiticus NIAH-26: versiconal + NADPH + H+ <=> versiconol + NADP+ [Yabe 2003]; versiconal hemiacetal acetate + NADPH + H+ <=> versiconol acetate + NADP+ [Yabe 2003]
Substrates and products in Aspergillus parasiticus NIAH-26: 1'-hydroxyversicolorone + NADPH + H+ <=> versicolorone + NADP+ [Yabe 2003]

Protein in Aspergillus parasiticus NUIH-26: studied in [Matsushima 1994]
Natural substrates and products in Aspergillus parasiticus NUIH-26: versiconal hemiacetal acetate + NADPH + H+ <=> versiconol acetate + NADP+ (both (2'S)- and (2'R)-versiconol acetate enantiomers are formed from racemic versiconal hemiacetal acetate and more of the (2'R)- isomer (72-88%) than the (2'S)-isomer (12-28%) is produced) [Matsushima 1994]

References:
[Matsushima 1994] Matsushima, K.; Ando, Y.; Hamasaki, T.; Yabe, K. Purification and characterization of two versiconal hemiacetal acetate reductases involved in aflatoxin biosynthesis (1994), Appl. Environ. Microbiol., 60, 2561-2567.
[Yabe 2003] Yabe, K.; Chihaya, N.; Hamamatsu, S.; Sakuno, E.; Hamasaki, T.; Nakajima, H.; Bennett, J.W. Enzymatic conversion of averufin to hydroxyversicolorone and elucidation of a novel metabolic grid involved in aflatoxin biosynthesis (2003), Appl. Environ. Microbiol., 69, 66-73.
[Shima 2009] Shima, Y.; Shiina, M.; Shinozawa, T.; Ito, Y.; Nakajima, H.; Adachi, Y.; Yabe, K. Participation in aflatoxin biosynthesis by a reductase enzyme encoded by vrdA gene outside the aflatoxin gene cluster (2009), Fungal Genet. Biol., 46, 221-231.